Thbd (MGI:MGI:98736)
GO-CAM causal activity model. Organism: Mus musculus.

Annotated activities:
- Thbd acts causally upstream of or within embryo development [mutant phenotype: PMID 7846065]
- Thbd acts causally upstream of or within blood coagulation [author statement supported by traceable reference: PMID 7846065]
- Thbd acts causally upstream of or within negative regulation of coagulation [author statement supported by traceable reference: PMID 7846065]
- Thbd acts causally upstream of or within female pregnancy [mutant phenotype: PMID 7846065]
Other statements:
- Thbd (located in plasma membrane) [author statement supported by traceable reference: PMID 10550314]